TFIIIB:TFIIIC:TFIIIA:Type 1 Promoter Complex (TFIIIB:TFIIIC:TFIIIA:Type 1 Promoter Complex [nucleoplasm])
Signalling relations curated in SPIKE. Organism: Homo sapiens.
Generated from Reactome TFIIIB_TFIIIC_TFIIIA_Type_1_Promoter_Complex__nucleoplasm_1

- Complex with members: TFIIIC:TFIIIA:Type I Promoter Complex, TFIIIB-Type 1 and 2 Promoter Selective Complex